Complex: Ubiquitin E3 ligase (Fbxl20, Skp1, Cul1)
Organism: Mus musculus
Source: CORUM 5.0

Subunits:
Cul1
Fbxl20
Skp1